# (25R)-26-Hydroxycholest-4-en-3-one
KEGG compound C21303

[Properties]
- Formula: C27H44O2
- Exact mass: 400.3341
- Mol weight: 400.64

[Reactions]
- Cholest-4-en-3-one + 2 Reduced [2Fe-2S] ferredoxin + Oxygen <=> (25R)-26-Hydroxycholest-4-en-3-one + 2 Oxidized [2Fe-2S] ferredoxin + H2O (R11358, EC 1.14.15.28)
- (25R)-26-Hydroxycholest-4-en-3-one + 2 Reduced [2Fe-2S] ferredoxin + Oxygen <=> (25R)-26-Oxocholest-4-en-3-one + 2 Oxidized [2Fe-2S] ferredoxin + 2 H2O (R11359, EC 1.14.15.28)

[Cross-references]
- PubChem: 318172282
